Organism: Homo sapiens

Ligands in cell-cell communication lists:
1. TGFB1 (Transforming growth factor beta-1 proprotein): listed by ICELLNET v2; Cytokine: TGF; PMID 14976204

Receptor: SCD2